Comparison of tyrosine kinase inhibitor, PROTAC and therapeutic monoclonal antibodies mechanism of action
Tackling Drug Resistance in EGFR Exon 20 Insertion Mutant Lung Cancer. Laura Pacini, et al. Pharmgenomics Pers Med. 2021;14:301-317. PMC7955704, F3

Comparison of tyrosine kinase inhibitor, PROTAC and therapeutic monoclonal antibodies mechanism of action. (A) TKIs bind to the kinase domain of the receptor which inhibits receptor phosphorylation and activation. Upon acquisition of drug resistance either develops on-target mutations or activate compensatory bypass pathways. (B) PROTACs degrade tyrosine kinase receptors through protein ubiquitination and receptor degradation. The degradation of the receptor is thought to minimize the activation of compensatory bypass pathways. (C) A combination of three monoclonal antibodies can target T790M and C797S mutant EGFR tumors. Cetuximab (EGFR), trastuzumab (HER2) and mAb33 (HER3) when used together were shown to suppress HER2, HER3, MET and AXL compensatory bypass pathway activation.

Text mining of the figure suggests these Mus musculus genes: Egfr, tk, 106821731
